Reaction: 1-Phosphatidyl-1D-myo-inositol 4,5-bisphosphate(18:2(9Z,12Z)/20:5(5Z,8Z,11Z,14Z,17Z)) + H2O = 1-Phosphatidyl-1D-myo-inositol 4-phosphate(18:2(9Z,12Z)/20:5(5Z,8Z,11Z,14Z,17Z)) + phosphate
Not balanced or not checked.

The same reaction in each source database:
- BiGG: Phosphate + 1-Phosphatidyl-1D-myo-inositol 4-phosphate(18:2(9Z,12Z)/20:5(5Z,8Z,11Z,14Z,17Z)) = H2O H2O + 1-Phosphatidyl-1D-myo-inositol 4,5-bisphosphate(18:2(9Z,12Z)/20:5(5Z,8Z,11Z,14Z,17Z))

Names: Phosphatidylinositol-4-phosphate 5-phosphatase (18:2(9Z,12Z)/20:5(5Z,8Z,11Z,14Z,17Z))

Source identifiers: BiGG PIP5P_LNA_EPA_c
MetaNetX MNXR160809
